RAFAEL_HY5_COLD_ACCLIMATION_RESPONSE_REDUCED_EXPRESSION
Arabidopsis thaliana, PlantGSEA

Genes with reduced expression in hy5-1 respect to Ler after one day of exposure to 4 degree

Collection: other

Genes (414):
ABIL4, RLM3, BIP1, AT1G67865, AT3G29000, AT3G05545, NEK6, TRZ3, ADK1, RAP2.1, AIR12, AT1G34770, COL1, AT5G14920, HSP81-3, AT2G22360, AT1G73390, AT4G29110, AT2G17340, FLA15, ATXR2, PMI1, ATH13, UGT78D1, AT4G26950,
AT1G72740, AT5G04250, AT3G24820, AMT1;2, AT2G27420, RXW8, AT3G48570, AT5G46780, RIF10, AT3G17430, AT1G55690, AT1G09150, AT1G74320, AT3G48800, AT3G01060, APRR2, AT5G41140, LYM2, AT3G05900, AT5G55450, AT5G17910, AT5G50310, AT3G05270, CAF1, AT4G05070,
AGC2-1, AT3G51440, AT5G48590, MGT9, AT2G39210, SAE1B, BR6OX2, AT2G28720, AT1G18090, AT2G23910, AT4G39190, EMB1968, AT5G42760, AT1G78170, CDC20.2, AT2G33855, AT4G01985, AT5G17380, AT2G40590, AT1G62305, AT5G64400, NIP1;2, AT1G07820, PARP2, AT2G07698,
AT5G51190, AT5G45950, SWEETIE, AT2G21860, AT1G29430, AT5G44400, AT1G76450, AIP3, IGMT2, AT3G49490, AT3G30300, ADL6, CNGC11, EDA39, AT3G20015, AT1G79080, AT3G49810, AT1G25275, 4CL2, AT3G04210, VAR3, PHT1;4, PERK10, SULA, AT5G03180,
YAB3, AT4G38290, AT3G19810, RPT6A, AT3G60990, UBP15, AT1G36640, AT3G18020, TT5, AT2G17410, SMAP1, AT5G35450, IAA14, SUE4, ABF1, HSP81-2, MAPKKK9, AT4G17470, ZCF37, AT3G07700, AT3G43520, AT4G01150, AT5G39570, MSL10, CPZ,
AT4G00290, AT1G36240, AT1G15940, AGD9, BGL2, AT5G41460, AT2G41090, AT3G21290, ABF3, ANNAT4, PIN7, TCH2, FAD7, AT1G14170, DML1, TRFL7, RGF9, PP2-A11, AT4G17940, AT5G40720, AT1G73090, AT5G25230, emb1974, AT5G46490, AT2G34050,
BETA-OHASE 2, AT4G22190, AT3G19370, PTAC17, AT2G07750, COX19-1, AT2G07640, AT5G16110, STRS1, AT1G31870, AT4G34140, AT5G40340, ckl8, EMB2799, AT5G47620, ATPUP13, CUL4, AT5G52950, PRA1.H, AT3G63400, AT3G23300, NSN1, AT1G18810, Hop1, RUS6,
AT2G23120, AT1G07135, FAP1, AT4G13550, AT2G30700, AT5G47550, AT3G01170, AT3G16310, TIC, CHR4, AT1G73650, AT3G45020, AT5G19540, AT4G39840, AT4G33140, AT4G29520, AT5G57345, CH1, TWN2, AT5G36290, AT2G46420, ZPR3, AT5G01350, AT1G67700, AT5G49530,
AT1G64430, YAB5, CDT1A, AT1G73110, EDA25, AT5G53880, AT5G66540, HAB2, HYH, CRK24, AT4G14930, AT2G36580, AT4G15450, AT2G43850, AT5G54300, AT3G14205, AT1G34750, DDB1A, AT1G20816, AT1G76810, AT5G35460, AT1G33340, GAUT4, AT1G77600, AKRP,
AT4G30470, LETM1, AT5G06610, AT-HSFA5, AT2G23390, UGT88A1, AT1G74790, AT3G11745, AT3G02400, AT4G36080, LEJ1, EDA35, AT2G41250, AT2G16890, AT2G01600, LURP1, HMGB4, AT3G60245, AT1G80810, AT4G31030, AT1G61030, AT2G16900, AT4G38500, VPS24.1, AT1G80180,
AT5G07900, AT2G24395, ATMPK8, COX19-2, AT2G32210, TRM11, RDUF1, AT4G37380, AT2G19260, SIR, AT4G12750, RDUF2, AT5G10150, AT2G04690, AT1G64370, AT2G38950, RPP13, AT5G44565, AT4G00990, LPA1, AT5G20670, AT5G09840, AT1G45332, MYB55, AT3G58180,
THO2, DDB1B, AT4G29490, QC, ALMT9, MYR1, LSH6, AT5G21105, VPS26A, AT1G60640, AT2G45500, AT5G42660, AT5G03460, AT1G05870, AT3G06690, CKX7, AT1G06720, RIK, AT3G44630, AT1G52930, PDE331, BETA-OHASE 1, AT3G13845, AT2G19680, AT4G01880,
AT1G75600, XTH32, PUP10, AT1G62850, RIP3, AT2G39670, AT3G27550, AT1G16515, AT1G75190, AT2G34300, AT3G14840, AT3G18240, AT5G25840, AT4G32915, LysoPL2, AT2G47830, AT5G45030, AT5G47690, AT2G26470, TOC33, GAF1, AT1G26940, MYB3R-3, EMB3144, AT3G24190,
GLL22, PLAT2, AT1G13460, NHD1, AT2G32160, AT5G35730, AT1G73460, HMGB1, AT4G26240, AT3G09480, AT1G52870, PNP-A, HMGB5, PCC1, SIG2, AT4G08555, AT3G01830, AT5G50340, AT1G56660, CYP72A10, LIG1, GRP3S, PIR121, RPS1, XPL1,
AT2G25990, AT1G08530, PSY1R, AT5G57210, ABCG22, AT5G67490, E2F1, AT2G40280, AT5G46500, BCS1, AT4G12735, AT4G32050, AT5G42070, AT5G03345, AT5G56890, CDC48B, CP12-2, CYP706A1, RPN5B, NUA, AT3G44870, AT5G59240, PPa6, FMO GS-OX3, AT1G22882,
COL3, ABA3, AT5G24210, AT4G29770, AT5G64130, AT1G19200, AT3G48760, CLPB3, PPR336, LHY, ABA1, AT3G23740, AT3G17800, UPF3, PREP1, ACD5, PnsB5, RPA1A, AT1G61770, AT2G25760, AT5G47090, AT1G58848, AT5G39000, AGP5, MTSSB,
MIA40, AT3G06070, WIT2, AT5G58200, CIP1, AT5G23750, AT4G34560, LSU2, RBOH F, ckl3, AT5G43210, CFM3A, AT3G20920, cpHsc70-2
